MNXR172972: reaction in the MetaNetX namespace

Reaction: flucloxacillin (MNXM156097) + H(+) (MNXM1) + O2 (MNXM735438) + NADPH (MNXM738702) = NADP(+) (MNXM5) + 5-Hydroxymethylflucloxacillin (MNXM819794) + H2O (WATER)
Mass and charge balanced.
Compounds:
- flucloxacillin (MNXM156097; chebi:5098), C19H17ClFN3O5S, charge 0, SMILES CC1=C(C(=O)N[C@@H]2C(=O)N3[C@@H]2SC(C)(C)[C@@H]3C(=O)O)C(C2=C(Cl)C=CC=C2F)=NO1
- H(+) (MNXM1; mnx:PROTON), H, charge 1, SMILES [H+]
- O2 (MNXM735438; chebi:15379), O2, charge 0, SMILES O=O
- NADPH (MNXM738702; chebi:57783), C21H26N7O17P3, charge -4, SMILES NC(=O)C1=CN([C@@H]2O[C@H](COP(=O)([O-])OP(=O)([O-])OC[C@H]3O[C@@H](N4C=NC5=C4N=CN=C5N)[C@H](OP(=O)([O-])[O-])[C@@H]3O)[C@@H](O)[C@H]2O)C=CC1
- NADP(+) (MNXM5; chebi:58349), C21H25N7O17P3, charge -3, SMILES NC(=O)C1=CC=C[N+]([C@@H]2O[C@H](COP(=O)([O-])OP(=O)([O-])OC[C@H]3O[C@@H](N4C=NC5=C4N=CN=C5N)[C@H](OP(=O)([O-])[O-])[C@@H]3O)[C@@H](O)[C@H]2O)=C1
- 5-Hydroxymethylflucloxacillin (MNXM819794; sabiorkM:31305), C19H17ClFN3O6S, charge 0, SMILES CC1(C)S[C@@H]2[C@H](N=C(O)C3=C(CO)ON=C3C3=C(Cl)C=CC=C3F)C(=O)N2[C@H]1C(=O)O
- H2O (WATER; mnx:WATER), H2O, charge 0, SMILES [H]O[H]
EC numbers: 1.14.14

The same reaction in each source database:
- SABIO-RK 15205: H+ + NADPH + O2 + Flucloxacillin = H2O + NADP+ + 5-Hydroxymethylflucloxacillin
